# LldR - Frankineae/Propionibacterineae/Pseudonocardiaceae

Organism: Frankineae/Propionibacterineae/Pseudonocardiaceae
Source: RegPrecise 3
Regulator type: Transcription factor
Genomes: Propionibacterium acnes KPA171202 (5 genes); Saccharopolyspora erythraea NRRL 2338 (4 genes); Actinosynnema mirum DSM 43827 (3 genes); Nakamurella multipartita DSM 44233 (12 genes)
Most common sites: TATGGTCAGACCACA, TTTGGTCCGACCAAT, ATTGGTCGGACCAAA, TGTGGTCTGACCATA, TGTGGTCGGACCACA, TGTGGTCCGACCACA

Regulated gene orthologs, most conserved first:
- lldE (L-lactate dehydrogenase, Fe-S oxidoreductase subunit LldE): 4 of 4 genomes (PPA0167, SACE_3507, Amir_3038, Namu_3563)
- lldF (L-lactate dehydrogenase, Iron-sulfur cluster-binding subunit LldF): 4 of 4 genomes (PPA0168, SACE_3506, Amir_3037, Namu_3562)
- lldG (L-lactate dehydrogenase, subunit LldG): 3 of 4 genomes (PPA0169, SACE_3505, Namu_3561)
- lldP (L-lactate permease): 2 of 4 genomes (PPA0166, Namu_3564)
- lldD (L-lactate dehydrogenase (EC 1.1.2.3)): 1 of 4 genomes (Namu_5297)
- Noca_0644 (Putative transcriptional regulator, LysR family): 1 of 4 genomes (Namu_1036)

Biological process: Lactate utilization
Effector: L-lactate
Regulator family: GntR/Others
